Curated chemical-gene interactions, Comparative Toxicogenomics Database
Organism: Mus musculus

Interactions in context:
- [BX 471 co-treated with the compound co-treated with Maraviroc] results in increased expression of ACTN2 mRNA (PMID 31023824)
- [BX 471 co-treated with the compound co-treated with Maraviroc] results in increased expression of ACTN2 protein (PMID 31023824)
- [BX 471 co-treated with the compound co-treated with Maraviroc] results in decreased expression of COL1A1 mRNA (PMID 31023824)
- [BX 471 co-treated with the compound co-treated with Maraviroc] results in decreased expression of COL1A2 mRNA (PMID 31023824)
- [BX 471 co-treated with the compound co-treated with Maraviroc] results in increased expression of MYH6 mRNA (PMID 31023824)
- [BX 471 co-treated with the compound co-treated with Maraviroc] results in increased expression of RYR2 mRNA (PMID 31023824)
- [BX 471 co-treated with the compound co-treated with Maraviroc] results in increased expression of TNNT2 mRNA (PMID 31023824)
- [BX 471 co-treated with the compound co-treated with Maraviroc] results in increased expression of TNNT2 protein (PMID 31023824)

Effects on cell and tissue processes:
- [BX 471 co-treated with the compound co-treated with Maraviroc] inhibits the reaction [[CCL3 protein co-treated with CCL6 protein co-treated with CCL17 protein] results in increased negative regulation of cardiac muscle cell differentiation], in Embryo, Mammalian, Fibroblasts, Cells, Cultured (PMID 31023824)
- [BX 471 co-treated with the compound co-treated with Maraviroc] results in increased positive regulation of cardiac muscle cell differentiation, in Embryo, Mammalian, Fibroblasts, Cells, Cultured (PMID 31023824)
- [BX 471 co-treated with the compound] results in increased positive regulation of cardiac muscle cell differentiation, in Embryo, Mammalian, Fibroblasts, Cells, Cultured (PMID 31023824)
- [the compound co-treated with Maraviroc] results in increased positive regulation of cardiac muscle cell differentiation, in Embryo, Mammalian, Fibroblasts, Cells, Cultured (PMID 31023824)
- the compound results in increased positive regulation of cardiac muscle cell differentiation, in Embryo, Mammalian, Fibroblasts, Cells, Cultured (PMID 31023824)

Compound: C 021 compound (MeSH C000595925)
